LPS lipid A biosynthesis in Polaromonas naphthalenivorans (strain CJ2)

Class: Bacterial outer membrane biogenesis

Member: Bifunctional protein GlmU, gene glmU (Pnap_0533), UniProt A1VJM6, EC 2.7.7.23, 2.3.1.157
  alpha-D-glucosamine 1-phosphate + acetyl-CoA = N-acetyl-alpha-D-glucosamine 1-phosphate + CoA + H(+) [RHEA:13725]
  N-acetyl-alpha-D-glucosamine 1-phosphate + UTP + H(+) = UDP-N-acetyl-alpha-D-glucosamine + diphosphate [RHEA:13509]
  Cofactors: Mg(2+)
  Location: Cytoplasm
  Function: Catalyzes the last two sequential reactions in the de novo biosynthetic pathway for UDP-N-acetylglucosamine (UDP-GlcNAc). The C-terminal domain catalyzes the transfer of acetyl group from acetyl coenzyme A to glucosamine-1-phosphate (GlcN-1-P) to produce N-acetylglucosamine-1-phosphate (GlcNAc-1-P), which is converted into UDP-GlcNAc by the transfer of uridine 5-monophosphate (from uridine 5-triphosphate), a reaction catalyzed by the N-terminal domain.
  Evidence for the pathway: by sequence model
Member: UDP-3-O-acylglucosamine N-acyltransferase, gene lpxD (Pnap_1768), UniProt A1VN50, EC 2.3.1.191
  a UDP-3-O-[(3R)-3-hydroxyacyl]-alpha-D-glucosamine + a (3R)-hydroxyacyl-[ACP] = a UDP-2-N,3-O-bis[(3R)-3-hydroxyacyl]-alpha-D-glucosamine + holo-[ACP] + H(+) [RHEA:53836]
  Evidence for the pathway: by sequence model
